Relations of Homo sapiens COASY in PathBank, through Pathway Commons
These relations were computed from reaction records, so a cited paper may support only one of the underlying steps.

COASY catalyses a step that precedes the step catalysed by ACAT1 [PMID 5725512, 11923312, 17371050]; ACAT2 [PMID 11923312, 15733928]; ACSL1 [PMID 1531127, 10548543, 11923312, 11994049, 14514684, 15292367 and 2 more]; ACSS1 [PMID 11923312]; ACSS2 [PMID 10843999, 11923312, 11994049, 12623130, 14514684]; DLAT; SLC27A2 [PMID 10198260, 10479480, 10749848, 11591435, 11923312, 11980911 and 8 more].